Complex: High-throughput cluster 97
Organism: Saccharomyces cerevisiae S288C
Source: YHTP2008, clusters from affinity purification and mass spectrometry

Subunits:
- POL1
- POL12
- PRI1
- PRI2

Related known complex: DNA polymerase alpha (I) - primase complex